protein geranylgeranyltransferase type I
Rhea reaction RHEA:21240

Enzyme classification: EC 2.5.1.59, protein geranylgeranyltransferase type I; EC 2.5.1.60, protein geranylgeranyltransferase type II
Equation: geranylgeranyl diphosphate + L-cysteinyl-[protein] = S-geranylgeranyl-L-cysteinyl-[protein] + diphosphate
Left side:
- geranylgeranyl diphosphate [geranylgeranyl diphosphate(3−)]: CHEBI:57533; formula C20H33O7P2, charge -3; SMILES CC(C)=CCCC(C)=CCCC(C)=CCCC(C)=CCOP(=O)([O-])OP(=O)([O-])[O-]
- L-cysteinyl-[protein]: GENERIC:10131; reactive part L-cysteine residue (CHEBI:29950)
Right side:
- S-geranylgeranyl-L-cysteinyl-[protein]: GENERIC:11537; reactive part S-geranylgeranyl-L-cysteine residue (CHEBI:86021)
- diphosphate [diphosphate(3−)]: CHEBI:33019; formula HO7P2, charge -3; SMILES O=P([O-])([O-])OP(=O)([O-])O
Reaction SMILES (left to right): CC(C)=CCCC(C)=CCCC(C)=CCCC(C)=CCOP(=O)([O-])OP(=O)([O-])[O-].*N[C@@H](CS)C(*)=O>>*N[C@@H](CSC/C=C(\C)CC/C=C(\C)CC/C=C(\C)CCC=C(C)C)C(*)=O.O=P([O-])([O-])OP(=O)([O-])O
Status: approved, chemically balanced.
Gene Ontology function: GO:0004661 protein geranylgeranyltransferase activity
Cross-references: MetaCyc RXN-3701

Enzymes curated in Swiss-Prot (42 proteins, 14 organisms):
- Arabidopsis thaliana (Mouse-ear cress): GGB, Geranylgeranyl transferase type-1 subunit beta (O80642); RGTB1, Geranylgeranyl transferase type-2 subunit beta 1 (Q84J75; experimental; PMID:26589801); RGTA1, Geranylgeranyl transferase type-2 subunit alpha 1 (Q8VYB7; experimental; PMID:26589801); RGTA2, Geranylgeranyl transferase type-2 subunit alpha 2 (Q9FJ32; by similarity); RGTB2, Geranylgeranyl transferase type-2 subunit beta 2 (Q9LHL5; experimental; PMID:26589801); FTA, Protein farnesyltransferase/geranylgeranyltransferase type-1 subunit alpha (Q9LX33)
- Homo sapiens (Human): FNTA, Protein farnesyltransferase/geranylgeranyltransferase type-1 subunit alpha (P49354; experimental; PMID:16893176); PGGT1B, Geranylgeranyl transferase type-1 subunit beta (P53609; experimental; PMID:8106351); RABGGTB, Geranylgeranyl transferase type-2 subunit beta (P53611; experimental; PMID:31209342, PMID:32128853, PMID:7991565); RABGGTA, Geranylgeranyl transferase type-2 subunit alpha (Q92696; experimental; PMID:7991565)
- Mus musculus (Mouse): Rabggtb, Geranylgeranyl transferase type-2 subunit beta (P53612; experimental; PMID:21520375); Fnta, Protein farnesyltransferase/geranylgeranyltransferase type-1 subunit alpha (Q61239; curator inference; PMID:14622576); Pggt1b, Geranylgeranyl transferase type-1 subunit beta (Q8BUY9); Rabggta, Geranylgeranyl transferase type-2 subunit alpha (Q9JHK4)
- Pisum sativum (Garden pea) (Lathyrus oleraceus): FTA, Protein farnesyltransferase/geranylgeranyltransferase type-1 subunit alpha (O24304; experimental; PMID:8989889)
- Rattus norvegicus (Rat): Pggt1b, Geranylgeranyl transferase type-1 subunit beta (P53610; experimental; PMID:14609943); Fnta, Protein farnesyltransferase/geranylgeranyltransferase type-1 subunit alpha (Q04631; experimental; PMID:14609943, PMID:19219049); Rabggta, Geranylgeranyl transferase type-2 subunit alpha (Q08602; experimental; PMID:18756270, PMID:19894725, PMID:21520375, PMID:22963166); Rabggtb, Geranylgeranyl transferase type-2 subunit beta (Q08603; experimental; PMID:18399557, PMID:18756270, PMID:19894725, PMID:22480322, PMID:22963166, PMID:8505342)
- Saccharomyces cerevisiae (strain ATCC 204508 / S288c) (Baker's yeast): CDC43, Geranylgeranyl transferase type-1 subunit beta (P18898; physiological direction left-to-right; experimental; PMID:1400380, PMID:7639519, PMID:9109664); BET2, Geranylgeranyl transferase type-2 subunit beta (P20133); RAM2, Protein farnesyltransferase/geranylgeranyltransferase type-1 subunit alpha (P29703; physiological direction left-to-right; experimental; PMID:1400380, PMID:7639519, PMID:9109664); BET4, Geranylgeranyl transferase type-2 subunit alpha (Q00618)
- Schizosaccharomyces pombe (strain 972 / ATCC 24843) (Fission yeast): cwp1, Protein farnesyltransferase/geranylgeranyltransferase type-1 subunit alpha (O60052; physiological direction left-to-right; experimental; PMID:9781874); bet4, Geranylgeranyl transferase type-2 subunit alpha (O94412); cwg2, Geranylgeranyl transferase type-1 subunit beta (P32434; physiological direction left-to-right; experimental; PMID:9781874); ptb1, Geranylgeranyl transferase type-2 subunit beta (P46960)
- Solanum lycopersicum (Tomato) (Lycopersicon esculentum): FTA, Protein farnesyltransferase/geranylgeranyltransferase type-1 subunit alpha (P93227; experimental; PMID:9121446)
- Bos taurus (Bovine): FNTA, Protein farnesyltransferase/geranylgeranyltransferase type-1 subunit alpha (P29702; by similarity); RABGGTB, Geranylgeranyl transferase type-2 subunit beta (Q5E9B3; by similarity); RABGGTA, Geranylgeranyl transferase type-2 subunit alpha (Q5EA80); PGGT1B, Geranylgeranyl transferase type-1 subunit beta (Q5EAD5)
- Caenorhabditis elegans: ggtb-1, Probable geranylgeranyl transferase type-2 subunit beta (P41992)
- Candida albicans (Yeast): BET4, Geranylgeranyl transferase type-2 subunit alpha (O93829); BET2, Geranylgeranyl transferase type-2 subunit beta (O93830); RAM2, Protein farnesyltransferase/geranylgeranyltransferase type-1 subunit alpha (Q9Y765)
- Dictyostelium discoideum (Social amoeba): rabggtb, Probable geranylgeranyl transferase type-2 subunit beta (B0G172); fntA, Protein farnesyltransferase/geranylgeranyltransferase type-1 subunit alpha (Q54RT9); pggt1b, Geranylgeranyl transferase type-1 subunit beta (Q55DA3); rabggta, Geranylgeranyl transferase type-2 subunit alpha (Q55DQ4)
- Pongo abelii (Sumatran orangutan) (Pongo pygmaeus abelii): RABGGTA, Geranylgeranyl transferase type-2 subunit alpha (Q5NVK5)
- Sus scrofa (Pig): RABGGTA, Geranylgeranyl transferase type-2 subunit alpha (A5A779)

Literature: PMID:12036349, PMID:9121446, PMID:19894725, PMID:8106351, PMID:10745007, PMID:12657282, PMID:18756270, PMID:7991565, PMID:9677305, PMID:18844669, PMID:8419339, PMID:22480322, PMID:8505342, PMID:11591706, PMID:8989889, PMID:21520375, PMID:11500541, PMID:1482112, PMID:18399557, PMID:9003382, PMID:22963166, PMID:12071695, PMID:14609943, PMID:16477080, PMID:19219049
